Curated chemical-gene interactions, Comparative Toxicogenomics Database
Organism: organism not stated

Interactions in context:
- the compound binds to and results in increased activity of OPRD1 protein (PMID 23651617)

Compound: enkephalin-Leu, Ala(2)-Arg(6)- (MeSH C040996)
